Ortholog: energy-converting hydrogenase A subunit B
KEGG ortholog K14093
Symbol: ehaB
